CHUK (component of inhibitor of nuclear factor kappa B kinase complex)
Homo sapiens, PhosphoSitePlus regulatory sites

Protein type: EC 2.7.11.10; KINASE; Kinase, protein; Protein kinase, Other; Protein kinase, Ser/Thr (non-receptor)
UniProt: O15111

Modified sites with a known effect (5):
- T23 phosphorylation: EMRERLGtGGFGNVC | domain Pkinase | function: phosphorylation; enzymatic activity, induced | process: apoptosis, altered; apoptosis, inhibited; transcription, induced; transcription, altered | PMID 12048203; 18515365; 18794113; 19609947
- S176 phosphorylation: AKDVDQGsLCTSFVG | domain Pkinase | function: enzymatic activity, induced | process: transcription, induced; signaling pathway regulation | note: TRIM26 enhances TLRs-induced NF-kB and MAPK signaling. | PMID 33883226; 34017102; 9520446
- S180 phosphorylation: DQGSLCTsFVGTLQY | domain Pkinase | function: activity, induced; enzymatic activity, induced | process: chromatin organization, altered; cell motility, altered; transcription, induced | PMID 17880897; 18950704; 19073147; 33883226
- K296 ubiquitylation: GPVDLTLkQPRCFVL | domain Pkinase | function: protein stabilization; intracellular localization; enzymatic activity, induced | process: transcription, induced | note: transcription of adhesion molecules promote the adhesion of tumor cells to the endothelium, leading to extravasation, colonization and metastasis | PMID 35918322
- S473 phosphorylation: KNTLISAsQQLKAKL | domain IKBKB_SDD | function: protein stabilization | PMID 17700524
